MNXR178425: RXN0-4161.c

Reaction: EG20249-MONOMER (MNXM511696) + keto-D-fructuronate (MNXM731184) = MONOMER0-2101 (MNXM570866)
Not balanced or not checked.
Compounds:
- EG20249-MONOMER (MNXM511696; seedM:cpd29242)
- keto-D-fructuronate (MNXM731184; chebi:59881), C6H9O7, charge -1, SMILES O=C([O-])[C@@H](O)[C@@H](O)[C@H](O)C(=O)CO
- MONOMER0-2101 (MNXM570866; seedM:cpd29370)

The same reaction in each source database:
- ModelSEED rxn28655 (RXN0-4161.c): FRUCTURONATE + EG20249-MONOMER = MONOMER0-2101
